MNXR197794: Xylulokinase

Reaction: D-xylulose (MNXM1371292) + ATP (MNXM3) = D-xylulose 5-phosphate (MNXM186) + H(+) (MNXM1) + ADP (MNXM40333)
Mass and charge balanced.
Compounds:
- D-xylulose (MNXM1371292; chebi:17140), C5H10O5, charge 0, SMILES O=C(CO)[C@@H](O)[C@H](O)CO
- ATP (MNXM3; chebi:30616), C10H12N5O13P3, charge -4, SMILES NC1=NC=NC2=C1N=CN2[C@@H]1O[C@H](COP(=O)([O-])OP(=O)([O-])OP(=O)([O-])[O-])[C@@H](O)[C@H]1O
- D-xylulose 5-phosphate (MNXM186; chebi:57737), C5H9O8P, charge -2, SMILES O=C(CO)[C@@H](O)[C@H](O)COP(=O)([O-])[O-]
- H(+) (MNXM1; mnx:PROTON), H, charge 1, SMILES [H+]
- ADP (MNXM40333; chebi:456216), C10H12N5O10P2, charge -3, SMILES NC1=NC=NC2=C1N=CN2[C@@H]1O[C@H](COP(=O)([O-])OP(=O)([O-])[O-])[C@@H](O)[C@H]1O
EC numbers: 2.7.1.17 (xylulokinase)

The same reaction in each source database:
- BiGG XYLK (Xylulokinase): ADP C10H12N5O10P2 + H+ + D-Xylulose 5-phosphate = ATP C10H12N5O13P3 + D-Xylulose
- MetaCyc XYLULOKIN-RXN: D-xylulose + ATP => H+ + D-xylulose 5-phosphate + ADP
- Rhea 10964: D-xylulose + ATP = D-xylulose 5-phosphate + ADP + H(+)
- SABIO-RK 1779: ATP + D-Xylulose = ADP + D-Xylulose 5-phosphate
- VMH XYLK: ATP + D-xylulose => h + ADP + D-xylulose 5-phosphate(2-)
